deoxynivalenol (part 3 of 5)
Sus scrofa, Comparative Toxicogenomics Database, MeSH C007262

- deoxynivalenol inhibits the reaction [[FSHB protein co-treated with IGF1 protein] results in increased abundance of Progesterone] (PMID 17656051)
- belnacasan inhibits the reaction [[fumonisin B1 co-treated with deoxynivalenol] results in increased expression of GSDMD mRNA] (PMID 36309173)
- belnacasan inhibits the reaction [[fumonisin B1 co-treated with deoxynivalenol] results in increased expression of GSDMD protein] (PMID 36309173)
- N-(1,2,3,5,6,7-hexahydro-S-indacen-4-ylcarbamoyl)-4-(2-hydroxy-2-propanyl)-2-furansulfonamide inhibits the reaction [[fumonisin B1 co-treated with deoxynivalenol] results in increased expression of GSDMD mRNA] (PMID 36309173)
- N-(1,2,3,5,6,7-hexahydro-S-indacen-4-ylcarbamoyl)-4-(2-hydroxy-2-propanyl)-2-furansulfonamide inhibits the reaction [[fumonisin B1 co-treated with deoxynivalenol] results in increased expression of GSDMD protein] (PMID 36309173)
- Acetylcysteine inhibits the reaction [fumonisin B1 promotes the reaction [deoxynivalenol results in decreased activity of GSR protein]] (PMID 29109043)
- Acetylcysteine inhibits the reaction [fumonisin B1 promotes the reaction [Zearalenone promotes the reaction [deoxynivalenol results in decreased activity of GSR protein]]] (PMID 29109043)
- Acetylcysteine inhibits the reaction [Zearalenone promotes the reaction [fumonisin B1 promotes the reaction [deoxynivalenol results in decreased activity of GSR protein]]] (PMID 29109043)
- fumonisin B1 promotes the reaction [deoxynivalenol results in decreased activity of GSR protein] (PMID 29109043)
- fumonisin B1 promotes the reaction [Zearalenone promotes the reaction [deoxynivalenol results in decreased activity of GSR protein]] (PMID 29109043)
- Zearalenone promotes the reaction [deoxynivalenol results in decreased activity of GSR protein] (PMID 29109043)
- Zearalenone promotes the reaction [fumonisin B1 promotes the reaction [deoxynivalenol results in decreased activity of GSR protein]] (PMID 29109043)
- deoxynivalenol results in increased expression of and results in increased phosphorylation of H2AX protein (PMID 38104654)
- Selenium analog inhibits the reaction [deoxynivalenol results in increased expression of HSPA5 protein] (PMID 37442268)
- [deoxynivalenol co-treated with Aflatoxin B1] results in decreased expression of IFNG mRNA (PMID 38763499)
- [Zearalenone co-treated with deoxynivalenol] results in decreased expression of IFNG mRNA (PMID 18296887)
- deoxynivalenol affects the reaction [IGF1 protein results in increased abundance of Estradiol] (PMID 17656051)
- deoxynivalenol promotes the reaction [lipopolysaccharide, Escherichia coli O111 B4 results in increased expression of IL10 mRNA] (PMID 19027837)
- Selenium analog inhibits the reaction [deoxynivalenol results in decreased expression of IL10 protein] (PMID 37442268)
- [deoxynivalenol co-treated with Lipopolysaccharides] results in increased expression of IL17A protein (PMID 30708112)
- deoxynivalenol promotes the reaction [nivalenol results in increased expression of IL17A mRNA] (PMID 27915442)
- fumonisin B1 inhibits the reaction [[deoxynivalenol co-treated with Lipopolysaccharides] results in increased expression of IL17A protein] (PMID 30708112)
- fumonisin B1 metabolite inhibits the reaction [[deoxynivalenol co-treated with Lipopolysaccharides] results in increased expression of IL17A protein] (PMID 30708112)
- belnacasan inhibits the reaction [[fumonisin B1 co-treated with deoxynivalenol] results in increased expression of IL18 mRNA] (PMID 36309173)
- belnacasan inhibits the reaction [[fumonisin B1 co-treated with deoxynivalenol] results in increased expression of IL18 protein] (PMID 36309173)
- Melatonin inhibits the reaction [deoxynivalenol results in increased expression of IL18 mRNA] (PMID 37120089)
- N-(1,2,3,5,6,7-hexahydro-S-indacen-4-ylcarbamoyl)-4-(2-hydroxy-2-propanyl)-2-furansulfonamide inhibits the reaction [[fumonisin B1 co-treated with deoxynivalenol] results in increased expression of IL18 mRNA] (PMID 36309173)
- N-(1,2,3,5,6,7-hexahydro-S-indacen-4-ylcarbamoyl)-4-(2-hydroxy-2-propanyl)-2-furansulfonamide inhibits the reaction [[fumonisin B1 co-treated with deoxynivalenol] results in increased expression of IL18 protein] (PMID 36309173)
- [deoxynivalenol co-treated with fumonisin B1] results in decreased expression of IL1A mRNA (PMID 23688591)
- [deoxynivalenol co-treated with nivalenol co-treated with fumonisin B1] results in increased expression of IL1A mRNA (PMID 23688591)
- [deoxynivalenol co-treated with nivalenol co-treated with Zearalenone co-treated with fumonisin B1] results in increased expression of IL1A mRNA (PMID 23688591)
- [deoxynivalenol co-treated with nivalenol co-treated with Zearalenone] results in increased expression of IL1A mRNA (PMID 23688591)
- [deoxynivalenol co-treated with nivalenol] results in increased expression of IL1A mRNA (PMID 23688591)
- [deoxynivalenol co-treated with Zearalenone co-treated with fumonisin B1] results in increased expression of IL1A mRNA (PMID 23688591)
- [deoxynivalenol co-treated with Zearalenone] results in decreased expression of IL1A mRNA (PMID 23688591)
- [deoxynivalenol co-treated with Zearalenone] results in increased expression of IL1A mRNA (PMID 23688591)
- deoxynivalenol promotes the reaction [nivalenol results in increased expression of IL1A mRNA] (PMID 27915442)
- nivalenol promotes the reaction [deoxynivalenol results in increased expression of IL1A mRNA] (PMID 27915442)
- belnacasan inhibits the reaction [[fumonisin B1 co-treated with deoxynivalenol] results in increased expression of IL1B mRNA] (PMID 36309173)
- belnacasan inhibits the reaction [[fumonisin B1 co-treated with deoxynivalenol] results in increased expression of IL1B protein] (PMID 36309173)
- [deoxynivalenol co-treated with fumonisin B1] results in increased expression of IL1B mRNA (PMID 23688591)
- [deoxynivalenol co-treated with nivalenol co-treated with fumonisin B1] results in increased expression of IL1B mRNA (PMID 23688591)
- [deoxynivalenol co-treated with nivalenol co-treated with Zearalenone co-treated with fumonisin B1] results in increased expression of IL1B mRNA (PMID 23688591)
- [deoxynivalenol co-treated with nivalenol co-treated with Zearalenone] results in increased expression of IL1B mRNA (PMID 23688591)
- [deoxynivalenol co-treated with nivalenol] results in increased expression of IL1B mRNA (PMID 23688591)
- [deoxynivalenol co-treated with Zearalenone co-treated with fumonisin B1] results in increased expression of IL1B mRNA (PMID 23688591)
- [deoxynivalenol co-treated with Zearalenone] results in increased expression of IL1B mRNA (PMID 23688591)
- deoxynivalenol promotes the reaction [lipopolysaccharide, Escherichia coli O111 B4 results in increased expression of IL1B mRNA] (PMID 19027837)
- deoxynivalenol promotes the reaction [Zearalenone results in increased expression of IL1B protein] (PMID 32783910)
- Melatonin inhibits the reaction [deoxynivalenol results in increased expression of IL1B protein] (PMID 37120089)
- N-(1,2,3,5,6,7-hexahydro-S-indacen-4-ylcarbamoyl)-4-(2-hydroxy-2-propanyl)-2-furansulfonamide inhibits the reaction [[fumonisin B1 co-treated with deoxynivalenol] results in increased expression of IL1B mRNA] (PMID 36309173)
- N-(1,2,3,5,6,7-hexahydro-S-indacen-4-ylcarbamoyl)-4-(2-hydroxy-2-propanyl)-2-furansulfonamide inhibits the reaction [[fumonisin B1 co-treated with deoxynivalenol] results in increased expression of IL1B protein] (PMID 36309173)
- Zearalenone promotes the reaction [deoxynivalenol results in increased expression of IL1B protein] (PMID 32783910)
- deoxynivalenol promotes the reaction [nivalenol results in increased expression of IL1B2 mRNA] (PMID 27915442)
- nivalenol promotes the reaction [deoxynivalenol results in increased expression of IL1B2 mRNA] (PMID 27915442)
- [deoxynivalenol co-treated with Aflatoxin B1] results in decreased expression of IL2 mRNA (PMID 38763499)
- [Zearalenone co-treated with deoxynivalenol] results in decreased expression of IL2 mRNA (PMID 18296887)
- deoxynivalenol promotes the reaction [nivalenol results in increased expression of IL22 mRNA] (PMID 27915442)
- 3-(4-methylphenylsulfonyl)-2-propenenitrile inhibits the reaction [deoxynivalenol promotes the reaction [Lipopolysaccharides results in increased expression of IL6 mRNA]] (PMID 32877744)
- deoxynivalenol affects the reaction [lipopolysaccharide, Escherichia coli O111 B4 results in increased expression of IL6 mRNA] (PMID 19607891)
- deoxynivalenol affects the reaction [lipopolysaccharide, Escherichia coli O111 B4 results in increased expression of IL6 protein] (PMID 19027837, 19607891)
- [deoxynivalenol co-treated with Aflatoxin B1] results in decreased expression of IL6 mRNA (PMID 38763499)
- [deoxynivalenol co-treated with fumonisin B1] results in increased expression of IL6 mRNA (PMID 23688591)
- [deoxynivalenol co-treated with nivalenol co-treated with fumonisin B1] results in increased expression of IL6 mRNA (PMID 23688591)
- [deoxynivalenol co-treated with nivalenol co-treated with Zearalenone co-treated with fumonisin B1] results in increased expression of IL6 mRNA (PMID 23688591)
- [deoxynivalenol co-treated with nivalenol co-treated with Zearalenone] results in increased expression of IL6 mRNA (PMID 23688591)
- [deoxynivalenol co-treated with nivalenol] results in decreased expression of IL6 mRNA (PMID 23688591)
- [deoxynivalenol co-treated with nivalenol] results in increased expression of IL6 mRNA (PMID 23688591)
- [deoxynivalenol co-treated with Zearalenone co-treated with fumonisin B1] results in increased expression of IL6 mRNA (PMID 23688591)
- [deoxynivalenol co-treated with Zearalenone] results in increased expression of IL6 mRNA (PMID 23688591)
- deoxynivalenol promotes the reaction [Lipopolysaccharides results in increased expression of IL6 mRNA] (PMID 32877744)
- deoxynivalenol promotes the reaction [Zearalenone results in increased expression of IL6 protein] (PMID 32783910)
- MAP1LC3B protein affects the reaction [deoxynivalenol promotes the reaction [Lipopolysaccharides results in increased expression of IL6 mRNA]] (PMID 32877744)
- Melatonin inhibits the reaction [deoxynivalenol results in increased expression of IL6 protein] (PMID 37120089)
- Selenium analog inhibits the reaction [deoxynivalenol results in increased expression of IL6 protein] (PMID 37442268)
- sodium metabisulfite inhibits the reaction [deoxynivalenol results in increased expression of IL6 mRNA] (PMID 33817499)
- Zearalenone promotes the reaction [deoxynivalenol results in increased expression of IL6 protein] (PMID 32783910)
- Selenium analog inhibits the reaction [deoxynivalenol results in increased expression of ITPR1 protein] (PMID 37442268)
- Melatonin inhibits the reaction [deoxynivalenol results in decreased expression of KLF5 mRNA] (PMID 37120089)
- 6-formylindolo(3,2-b)carbazole promotes the reaction [sodium arsenite promotes the reaction [deoxynivalenol results in increased expression of MAP1LC3A mRNA]] (PMID 35381244)
- sodium arsenite promotes the reaction [deoxynivalenol results in increased expression of MAP1LC3A mRNA] (PMID 35381244)
- deoxynivalenol inhibits the reaction [Lipopolysaccharides results in increased lipidation of MAP1LC3B protein] (PMID 32877744)
- deoxynivalenol results in increased expression of and results in increased lipidation of MAP1LC3B protein (PMID 37120089)
- MAP1LC3B protein affects the reaction [deoxynivalenol promotes the reaction [Lipopolysaccharides results in decreased expression of OCLN protein]] (PMID 32877744)
- MAP1LC3B protein affects the reaction [deoxynivalenol promotes the reaction [Lipopolysaccharides results in decreased expression of TJP1 protein]] (PMID 32877744)
- MAP1LC3B protein affects the reaction [deoxynivalenol promotes the reaction [Lipopolysaccharides results in increased expression of NLRP3 protein]] (PMID 32877744)
- MAP1LC3B protein affects the reaction [deoxynivalenol promotes the reaction [Lipopolysaccharides results in increased expression of TNF mRNA]] (PMID 32877744)
- Melatonin affects the reaction [deoxynivalenol results in increased expression of and results in increased lipidation of MAP1LC3B protein] (PMID 37120089)
- Melatonin inhibits the reaction [deoxynivalenol results in decreased expression of MAP2K1 mRNA] (PMID 37120089)
- Melatonin inhibits the reaction [deoxynivalenol results in decreased phosphorylation of MTOR protein] (PMID 37120089)
- deoxynivalenol promotes the reaction [Lipopolysaccharides results in decreased expression of NFKBIA protein] (PMID 32877744)
- 3-(4-methylphenylsulfonyl)-2-propenenitrile inhibits the reaction [deoxynivalenol promotes the reaction [Lipopolysaccharides results in increased expression of NLRP3 protein]] (PMID 32877744)
- deoxynivalenol promotes the reaction [Lipopolysaccharides results in increased expression of NLRP3 protein] (PMID 32877744)
- 3-(4-methylphenylsulfonyl)-2-propenenitrile inhibits the reaction [deoxynivalenol promotes the reaction [Lipopolysaccharides results in decreased expression of OCLN protein]] (PMID 32877744)
- 6-formylindolo(3,2-b)carbazole inhibits the reaction [sodium arsenite promotes the reaction [deoxynivalenol results in decreased expression of OCLN mRNA]] (PMID 35381244)
- deoxynivalenol promotes the reaction [Lipopolysaccharides results in decreased expression of OCLN mRNA] (PMID 32877744)
- deoxynivalenol promotes the reaction [Lipopolysaccharides results in decreased expression of OCLN protein] (PMID 32877744)
- Melatonin inhibits the reaction [deoxynivalenol results in decreased expression of OCLN protein] (PMID 37120089)
- Selenium analog inhibits the reaction [deoxynivalenol results in decreased expression of OCLN protein] (PMID 37442268)
- sodium arsenite promotes the reaction [deoxynivalenol results in decreased expression of OCLN mRNA] (PMID 35381244)
- sodium arsenite promotes the reaction [deoxynivalenol results in decreased expression of OCLN protein] (PMID 35381244)
- deoxynivalenol affects the expression of and affects the cleavage of PARP1 protein (PMID 38104654)
- [Rosiglitazone co-treated with deoxynivalenol] results in decreased expression of PPARG protein (PMID 36596350)
- T 0070907 inhibits the reaction [[Rosiglitazone co-treated with deoxynivalenol] results in decreased expression of PPARG protein] (PMID 36596350)
- T 0070907 inhibits the reaction [[Troglitazone co-treated with deoxynivalenol] results in decreased expression of PPARG protein] (PMID 36596350)
- [Troglitazone co-treated with deoxynivalenol] results in decreased expression of PPARG protein (PMID 36596350)
- [deoxynivalenol co-treated with Lipopolysaccharides] affects the localization of RELA protein (PMID 32877744)
- deoxynivalenol promotes the reaction [Lipopolysaccharides results in increased phosphorylation of RELA protein] (PMID 32877744)
- Selenium analog inhibits the reaction [deoxynivalenol results in increased activity of SOD1 protein] (PMID 37442268)
- Melatonin inhibits the reaction [deoxynivalenol results in decreased expression of SOD2 mRNA] (PMID 37120089)
- 3-(4-methylphenylsulfonyl)-2-propenenitrile inhibits the reaction [deoxynivalenol promotes the reaction [Lipopolysaccharides results in decreased expression of TGFB1 mRNA]] (PMID 32877744)
- deoxynivalenol promotes the reaction [Lipopolysaccharides results in decreased expression of TGFB1 mRNA] (PMID 32877744)
- Selenium analog inhibits the reaction [deoxynivalenol results in decreased expression of TGFB1 protein] (PMID 37442268)
- TGFB1 protein affects the reaction [deoxynivalenol promotes the reaction [Lipopolysaccharides results in decreased expression of TGFB1 mRNA]] (PMID 32877744, 32877744)
- 3-(4-methylphenylsulfonyl)-2-propenenitrile inhibits the reaction [deoxynivalenol promotes the reaction [Lipopolysaccharides results in decreased expression of TJP1 protein]] (PMID 32877744)
- 6-formylindolo(3,2-b)carbazole inhibits the reaction [sodium arsenite promotes the reaction [deoxynivalenol results in decreased expression of TJP1 mRNA]] (PMID 35381244)
- 6-formylindolo(3,2-b)carbazole inhibits the reaction [sodium arsenite promotes the reaction [deoxynivalenol results in decreased expression of TJP1 protein]] (PMID 35381244)
- deoxynivalenol promotes the reaction [Lipopolysaccharides results in decreased expression of TJP1 mRNA] (PMID 32877744)
- deoxynivalenol promotes the reaction [Lipopolysaccharides results in decreased expression of TJP1 protein] (PMID 32877744)
- Melatonin inhibits the reaction [deoxynivalenol results in decreased expression of TJP1 protein] (PMID 37120089)
- Selenium analog inhibits the reaction [deoxynivalenol results in decreased expression of TJP1 protein] (PMID 37442268)
- sodium arsenite promotes the reaction [deoxynivalenol results in decreased expression of TJP1 mRNA] (PMID 35381244)
- sodium arsenite promotes the reaction [deoxynivalenol results in decreased expression of TJP1 protein] (PMID 35381244)
- 3-(4-methylphenylsulfonyl)-2-propenenitrile inhibits the reaction [deoxynivalenol promotes the reaction [Lipopolysaccharides results in increased expression of TNF mRNA]] (PMID 32877744)
- [deoxynivalenol co-treated with Aflatoxin B1] results in decreased expression of TNF mRNA (PMID 38763499)
- [deoxynivalenol co-treated with fumonisin B1] results in increased expression of TNF mRNA (PMID 23688591)
- [deoxynivalenol co-treated with Lipopolysaccharides co-treated with fumonisin B1] results in increased expression of TNF mRNA (PMID 30708112)
- [deoxynivalenol co-treated with Lipopolysaccharides co-treated with fumonisin B1] results in increased expression of TNF protein (PMID 30708112)
- [deoxynivalenol co-treated with nivalenol co-treated with fumonisin B1] results in increased expression of TNF mRNA (PMID 23688591)
- [deoxynivalenol co-treated with nivalenol co-treated with Zearalenone co-treated with fumonisin B1] results in increased expression of TNF mRNA (PMID 23688591)
- [deoxynivalenol co-treated with nivalenol co-treated with Zearalenone] results in increased expression of TNF mRNA (PMID 23688591)
- [deoxynivalenol co-treated with nivalenol] results in increased expression of TNF mRNA (PMID 23688591)
- [deoxynivalenol co-treated with Zearalenone co-treated with fumonisin B1] results in increased expression of TNF mRNA (PMID 23688591)
- [deoxynivalenol co-treated with Zearalenone] results in increased expression of TNF mRNA (PMID 23688591)
- deoxynivalenol promotes the reaction [lipopolysaccharide, Escherichia coli O111 B4 results in increased expression of TNF mRNA] (PMID 19607891)
- deoxynivalenol promotes the reaction [lipopolysaccharide, Escherichia coli O111 B4 results in increased expression of TNF protein] (PMID 19027837)
- deoxynivalenol promotes the reaction [Lipopolysaccharides results in increased expression of TNF mRNA] (PMID 32877744)
- deoxynivalenol promotes the reaction [Zearalenone results in increased expression of TNF protein] (PMID 32783910)
- lipopolysaccharide, Escherichia coli O111 B4 promotes the reaction [deoxynivalenol results in increased expression of TNF mRNA] (PMID 19027837)
- Melatonin inhibits the reaction [deoxynivalenol results in increased expression of TNF protein] (PMID 37120089)
- [Zearalenone co-treated with deoxynivalenol] results in decreased expression of TNF mRNA (PMID 18296887)
- Zearalenone promotes the reaction [deoxynivalenol results in increased expression of TNF protein] (PMID 32783910)
- Acetylcysteine promotes the reaction [deoxynivalenol inhibits the reaction [Zearalenone results in increased expression of TP53 mRNA]] (PMID 29109043)
- [deoxynivalenol co-treated with fumonisin B1] results in increased expression of TP53 mRNA (PMID 29109043)
- deoxynivalenol inhibits the reaction [Zearalenone results in increased expression of TP53 mRNA] (PMID 29109043)
- deoxynivalenol results in decreased expression of and results in decreased phosphorylation of TP53 protein (PMID 38104654)
- fumonisin B1 inhibits the reaction [deoxynivalenol inhibits the reaction [Zearalenone results in increased expression of TP53 mRNA]] (PMID 29109043)
- Zearalenone promotes the reaction [[deoxynivalenol co-treated with fumonisin B1] results in increased expression of TP53 mRNA] (PMID 29109043)
- Melatonin inhibits the reaction [deoxynivalenol results in decreased expression of ZFP36L2 mRNA] (PMID 37120089)

Effects on cell and tissue processes:
- deoxynivalenol affects amine metabolic process, in Jejunum, Enterocytes, Cell Line (PMID 37257635)
- [deoxynivalenol affects amine metabolic process] which affects the abundance of octylamine, in Jejunum, Enterocytes, Cell Line (PMID 37257635)
- deoxynivalenol affects amino acid metabolic process, in Jejunum, Enterocytes, Cell Line (PMID 37257635)
- [deoxynivalenol affects amino acid metabolic process] which affects the abundance of Alanine, in Jejunum, Enterocytes, Cell Line (PMID 37257635)
- [deoxynivalenol affects amino acid metabolic process] which affects the abundance of Arginine, in Jejunum, Enterocytes, Cell Line (PMID 37257635)
- [deoxynivalenol affects amino acid metabolic process] which affects the abundance of Glutamine, in Jejunum, Enterocytes, Cell Line (PMID 37257635)
- [deoxynivalenol affects amino acid metabolic process] which affects the abundance of Glycocholic Acid, in Jejunum, Enterocytes, Cell Line (PMID 37257635)
- [deoxynivalenol affects amino acid metabolic process] which affects the abundance of Histidine, in Jejunum, Enterocytes, Cell Line (PMID 37257635)
- [deoxynivalenol affects amino acid metabolic process] which affects the abundance of Homoserine, in Jejunum, Enterocytes, Cell Line (PMID 37257635)
- [deoxynivalenol affects amino acid metabolic process] which affects the abundance of Kynurenine, in Jejunum, Enterocytes, Cell Line (PMID 37257635)
- [deoxynivalenol affects amino acid metabolic process] which affects the abundance of Methionine, in Jejunum, Enterocytes, Cell Line (PMID 37257635)
- [deoxynivalenol affects amino acid metabolic process] which affects the abundance of Phenylalanine, in Jejunum, Enterocytes, Cell Line (PMID 37257635)
- [deoxynivalenol affects amino acid metabolic process] which affects the abundance of Proline, in Jejunum, Enterocytes, Cell Line (PMID 37257635)
- [deoxynivalenol affects amino acid metabolic process] which affects the abundance of Serine, in Jejunum, Enterocytes, Cell Line (PMID 37257635)
- [deoxynivalenol affects amino acid metabolic process] which affects the abundance of Threonine, in Jejunum, Enterocytes, Cell Line (PMID 37257635)
- [deoxynivalenol affects amino acid metabolic process] which affects the abundance of Tryptophan, in Jejunum, Enterocytes, Cell Line (PMID 37257635)
- [deoxynivalenol affects amino acid metabolic process] which affects the abundance of Tyrosine, in Jejunum, Enterocytes, Cell Line (PMID 37257635)
- [deoxynivalenol affects amino acid metabolic process] which affects the abundance of Valine, in Jejunum, Enterocytes, Cell Line (PMID 37257635)
- [Aflatoxin B1 co-treated with deoxynivalenol] results in increased apoptotic process, in Pulmonary Alveoli, Macrophages, Cell Line (PMID 38763499)
- deoxynivalenol promotes the reaction [Chloroquine results in increased apoptotic process], in Hippocampus, Neurons, Cells, Cultured (PMID 32229166)
- deoxynivalenol promotes the reaction [fumonisin B1 results in increased apoptotic process], in Kidney, Cell Line (PMID 29109043)
- deoxynivalenol promotes the reaction [Zearalenone results in increased apoptotic process], in Kidney, Cell Line (PMID 29109043)
- deoxynivalenol results in increased apoptotic process, in Kidney, Cell Line (PMID 29109043)
- deoxynivalenol results in increased apoptotic process, in Hippocampus, Neurons, Cells, Cultured (PMID 32229166)
- deoxynivalenol results in increased apoptotic process, in Jejunum, Epithelial Cells, Cell Line (PMID 37120089)
- fumonisin B1 promotes the reaction [deoxynivalenol promotes the reaction [Zearalenone results in increased apoptotic process]], in Kidney, Cell Line (PMID 29109043)
- fumonisin B1 promotes the reaction [deoxynivalenol results in increased apoptotic process], in Kidney, Cell Line (PMID 29109043)
- fumonisin B1 promotes the reaction [Zearalenone promotes the reaction [deoxynivalenol results in increased apoptotic process]], in Kidney, Cell Line (PMID 29109043)
- Melatonin inhibits the reaction [deoxynivalenol results in increased apoptotic process], in Jejunum, Epithelial Cells, Cell Line (PMID 37120089)
- Sirolimus inhibits the reaction [deoxynivalenol results in increased apoptotic process], in Hippocampus, Neurons, Cells, Cultured (PMID 32229166)
- Zearalenone promotes the reaction [deoxynivalenol promotes the reaction [fumonisin B1 results in increased apoptotic process]], in Kidney, Cell Line (PMID 29109043)
- Zearalenone promotes the reaction [deoxynivalenol results in increased apoptotic process], in Kidney, Cell Line (PMID 29109043)
- Zearalenone promotes the reaction [fumonisin B1 promotes the reaction [deoxynivalenol results in increased apoptotic process]], in Kidney, Cell Line (PMID 29109043)
- deoxynivalenol affects ATP biosynthetic process, in Spleen, Lymphocytes, Cells, Cultured, Mitochondria (PMID 32302720)
- [deoxynivalenol affects ATP biosynthetic process] which results in decreased abundance of Adenosine Triphosphate, in Spleen, Lymphocytes, Cells, Cultured, Mitochondria (PMID 32302720)
- deoxynivalenol results in increased autophagosome assembly, in Hippocampus, Neurons, Cells, Cultured (PMID 32229166)
- deoxynivalenol results in increased autophagosome-lysosome fusion, in Hippocampus, Neurons, Cells, Cultured (PMID 32229166)
- deoxynivalenol affects bile acid metabolic process, in Jejunum, Enterocytes, Cell Line (PMID 37257635)
- [deoxynivalenol affects bile acid metabolic process] which affects the abundance of Cholic Acid, in Jejunum, Enterocytes, Cell Line (PMID 37257635)
- [deoxynivalenol affects bile acid metabolic process] which affects the abundance of Deoxycholic Acid, in Jejunum, Enterocytes, Cell Line (PMID 37257635)
- deoxynivalenol results in decreased blastocyst formation, in Blastocyst (PMID 38608924)
- ursodoxicoltaurine inhibits the reaction [deoxynivalenol results in decreased blastocyst formation], in Blastocyst (PMID 38608924)
- deoxynivalenol affects butyrate metabolic process, in Jejunum, Enterocytes, Cell Line (PMID 37257635)
- [deoxynivalenol affects butyrate metabolic process] which affects the abundance of Aminobutyrates, in Jejunum, Enterocytes, Cell Line (PMID 37257635)
- deoxynivalenol affects carboxylic acid metabolic process, in Jejunum, Enterocytes, Cell Line (PMID 37257635)
- [deoxynivalenol affects carboxylic acid metabolic process] which affects the abundance of 3-phosphoglycerate, in Jejunum, Enterocytes, Cell Line (PMID 37257635)
- [deoxynivalenol affects carboxylic acid metabolic process] which affects the abundance of fumaric acid, in Jejunum, Enterocytes, Cell Line (PMID 37257635)
- [deoxynivalenol affects carboxylic acid metabolic process] which affects the abundance of glycolic acid, in Jejunum, Enterocytes, Cell Line (PMID 37257635)
- [deoxynivalenol affects carboxylic acid metabolic process] which affects the abundance of malic acid, in Jejunum, Enterocytes, Cell Line (PMID 37257635)
- [deoxynivalenol affects carboxylic acid metabolic process] which affects the abundance of Succinic Acid, in Jejunum, Enterocytes, Cell Line (PMID 37257635)
- Acetylcysteine inhibits the reaction [deoxynivalenol results in increased cell death], in Kidney, Cell Line (PMID 29109043)
- deoxynivalenol results in increased cell death, in Intestines, Epithelial Cells, Cell Line (PMID 26417708)
- deoxynivalenol results in increased cell death, in Kidney, Cell Line (PMID 29109043)
- deoxynivalenol results in decreased cell population proliferation, in Hippocampus, Neurons, Cells, Cultured (PMID 32229166)
- deoxynivalenol results in increased cell surface, in Intestines, Epithelial Cells, Cell Line (PMID 26417708)
- [Aflatoxin B1 co-treated with deoxynivalenol] results in decreased cellular metabolic process, in Pulmonary Alveoli, Macrophages, Cell Line (PMID 38763499)
